L-proline biosynthesis in Brachyspira hyodysenteriae (strain ATCC 49526 / WA1)

Class: Amino-acid biosynthesis

Sub-pathway: L-glutamate 5-semialdehyde from L-glutamate
Step 2 of 2: Gamma-glutamyl phosphate reductase, gene proA (BHWA1_01073), UniProt C0R0B8, EC 1.2.1.41
  L-glutamate 5-semialdehyde + phosphate + NADP(+) = L-glutamyl 5-phosphate + NADPH + H(+) [RHEA:19541]
  Location: Cytoplasm
  Evidence for the pathway: by sequence model
